Reaction: H(+) (MNXM1) [side 1] + D-erythrulose (MNXM3572) [side 1] + ADP (MNXM40333) [side 1] + phosphate (MNXM9) [side 1] = D-erythrulose (MNXM3572) [side 2] + ATP (MNXM3) [side 1] + H2O (WATER) [side 1]
Mass and charge balanced. Transport between compartments.
Compounds:
- H(+) (MNXM1; mnx:PROTON), H, charge 1, SMILES [H+]
- D-erythrulose (MNXM3572; chebi:16023), C4H8O4, charge 0, SMILES O=C(CO)[C@H](O)CO
- ADP (MNXM40333; chebi:456216), C10H12N5O10P2, charge -3, SMILES NC1=NC=NC2=C1N=CN2[C@@H]1O[C@H](COP(=O)([O-])OP(=O)([O-])[O-])[C@@H](O)[C@H]1O
- phosphate (MNXM9; chebi:43474), HO4P, charge -2, SMILES [H]OP(=O)([O-])[O-]
- ATP (MNXM3; chebi:30616), C10H12N5O13P3, charge -4, SMILES NC1=NC=NC2=C1N=CN2[C@@H]1O[C@H](COP(=O)([O-])OP(=O)([O-])OP(=O)([O-])[O-])[C@@H](O)[C@H]1O
- H2O (WATER; mnx:WATER), H2O, charge 0, SMILES [H]O[H]

The same reaction in each source database:
- ModelSEED: H2O [inside] + ATP [inside] + D-Erythrulose [outside] = ADP [inside] + Phosphate [inside] + H+ [inside] + D-Erythrulose [inside]

Names: monosaccharide-transporting ATPase; 3.6.3.17-RXN.ce.metaexp.D-ERYTHRULOSE_D-ERYTHRULOSE; ATP phosphohydrolase (monosaccharide-importing)
EC numbers: 3.6.3.17 (Transferred entry: 7.5.2.8)
Source identifiers: ModelSEED rxn18449
MetaNetX MNXR174769
